Organism: Pseudomonas aeruginosa (strain ATCC 15692 / DSM 22644 / CIP 104116 / JCM 14847 / LMG 12228 / 1C / PRS 101 / PAO1)

Sub-pathway: S-adenosyl-L-methionine from L-methionine
Step 1 of 1: S-adenosylmethionine synthase, gene metK (PA0546), UniProt Q9I5Z0, EC 2.5.1.6
  L-methionine + ATP + H2O = S-adenosyl-L-methionine + phosphate + diphosphate [RHEA:21080]
  Cofactors: Mg(2+), K(+)
  Location: Cytoplasm
  Function: Catalyzes the formation of S-adenosylmethionine (AdoMet) from methionine and ATP. The overall synthetic reaction is composed of two sequential steps, AdoMet formation and the subsequent tripolyphosphate hydrolysis which occurs prior to release of AdoMet from the enzyme.
  Evidence for the pathway: by sequence model

Pathway: S-adenosyl-L-methionine biosynthesis (amino-acid biosynthesis) in Pseudomonas aeruginosa (strain ATCC 15692 / DSM 22644 / CIP 104116 / JCM 14847 / LMG 12228 / 1C / PRS 101 / PAO1).
